a carotenoid beta-end derivative (cpd37944) in ModelSEED biochemistry

formula C19H27R, charge 0; SMILES */C=C(C)/C=C/C=C(C)/C=C/C1=C(C)CCCC1(C)C

ChEBI 139120

Formed in:
- a carotenoid psi-end group <=> a carotenoid beta-end derivative (rxn53931)
Consumed in:
- 2 Sulfur-Acceptors + a carotenoid beta-end derivative <=> 4 H+ + 2 Donor-H2 + a carotenoid phi-end derivative (rxn49483)
- 2 Sulfur-Acceptors + a carotenoid beta-end derivative <=> 4 H+ + 2 Donor-H2 + a carotenoid chi-end derivative (rxn53939)